Taurine and hypotaurine metabolism in Ogataea polymorpha
Subsystem of hanpo-GEM, a genome-scale metabolic model of Ogataea polymorpha. It holds 3 reactions and 3 genes.

1. g-glutamyltransferase (r_0457), EC 2.3.2.2, 3.4.19.13
   glutathione + L-alanine -> L-cysteinylglycine + L-gamma-glutamyl-L-alanine  (cytoplasm)
   Genes: Hanpo2_16837

2. glutamate decarboxylase (r_0469), EC 4.1.1.15
   H+ + L-glutamate -> CO2 + gamma-aminobutyrate  (cytoplasm)
   Genes: Hanpo2_16095
   Evidence: PMID 11031268

3. glutamate dehydrogenase (NAD) (r_0470), EC 1.4.1.2
   H2O + L-glutamate + NAD -> 2-oxoglutarate + ammonium + H+ + NADH  (cytoplasm)
   Genes: Hanpo2_82333
   Evidence: PMID 14554197

Genes: Hanpo2_16837, Hanpo2_16095, Hanpo2_82333